Tetrodotoxin
Sus scrofa, Comparative Toxicogenomics Database, MeSH D013779

Effects on cell and tissue processes:
- Tetrodotoxin inhibits the reaction [Nicotine inhibits the reaction [15-Hydroxy-11 alpha,9 alpha-(epoxymethano)prosta-5,13-dienoic Acid results in increased vasoconstriction]], in Basilar Artery (PMID 27260673)
- Tetrodotoxin inhibits the reaction [Nicotine inhibits the reaction [15-Hydroxy-11 alpha,9 alpha-(epoxymethano)prosta-5,13-dienoic Acid results in increased vasoconstriction]], in Circle of Willis (PMID 27260673)
